MG(0:0/20:4(5Z,8Z,11Z,14Z)/0:0)
Organism: Homo sapiens

Receptors in cell-cell communication lists:
1. CNR1 (Cannabinoid receptor 1): listed by MEBOCOST, MetaLinksDB; metabolite receptor; metabolite activation; metabolite binding; score 997
2. CNR2 (Cannabinoid receptor 2): listed by MEBOCOST, MetaLinksDB; metabolite receptor; metabolite activation; metabolite binding; score 994
3. GPR55 (G protein-coupled receptor 55): listed by MEBOCOST, MetaLinksDB; metabolite receptor; metabolite activation; metabolite binding; score 955
4. ACKR3 (Atypical chemokine receptor 3): listed by MetaLinksDB; metabolite binding; score 910
5. ADORA1 (Adenosine receptor A1): listed by MetaLinksDB; metabolite binding; score 910
6. ADRA2A (Alpha-2A adrenergic receptor): listed by MetaLinksDB; metabolite binding; score 910
7. ADRA2C (Alpha-2C adrenergic receptor): listed by MetaLinksDB; metabolite binding; score 910
8. AGTR2 (Type-2 angiotensin II receptor): listed by MetaLinksDB; metabolite binding; score 910
9. APLNR (Apelin receptor): listed by MetaLinksDB; metabolite binding; score 910
10. BDKRB1 (B1 bradykinin receptor): listed by MetaLinksDB; metabolite binding; score 910
11. CCR1 (C-C chemokine receptor type 1): listed by MetaLinksDB; metabolite binding; score 910
12. CCR3 (C-C chemokine receptor type 3): listed by MetaLinksDB; metabolite binding; score 910
13. CCR4 (C-C chemokine receptor type 4): listed by MetaLinksDB; metabolite binding; score 910
14. CCR5 (C-C chemokine receptor type 5): listed by MetaLinksDB; metabolite binding; score 910
15. CCR9 (C-C chemokine receptor type 9): listed by MetaLinksDB; metabolite binding; score 910
16. CXCR4 (C-X-C chemokine receptor type 4): listed by MetaLinksDB; metabolite binding; score 910
17. CXCR6 (C-X-C chemokine receptor type 6): listed by MetaLinksDB; metabolite binding; score 910
18. DRD2 (Dopamine receptor D2): listed by MetaLinksDB; metabolite binding; score 910
19. DRD3 (Dopamine receptor D3): listed by MetaLinksDB; metabolite binding; score 910
20. DRD4 (Dopamine receptor D4): listed by MetaLinksDB; metabolite binding; score 910
21. GALR1 (Galanin receptor type 1): listed by MetaLinksDB; metabolite binding; score 910
22. GALR2 (Galanin receptor type 2): listed by MetaLinksDB; metabolite binding; score 910
23. GALR3 (Galanin receptor type 3): listed by MetaLinksDB; metabolite binding; score 910
24. HRH3 (Histamine H3 receptor): listed by MetaLinksDB; metabolite binding; score 910
25. HRH4 (Histamine H4 receptor): listed by MetaLinksDB; metabolite binding; score 910
26. HTR1A (5-hydroxytryptamine receptor 1A): listed by MetaLinksDB; metabolite binding; score 910
27. HTR1B (5-hydroxytryptamine receptor 1B): listed by MetaLinksDB; metabolite binding; score 910
28. HTR1E (5-hydroxytryptamine receptor 1E): listed by MetaLinksDB; metabolite binding; score 910
29. HTR1F (5-hydroxytryptamine receptor 1F): listed by MetaLinksDB; metabolite binding; score 910
30. HTR5A (5-hydroxytryptamine receptor 5A): listed by MetaLinksDB; metabolite binding; score 910
31. LPAR1 (Lysophosphatidic acid receptor 1): listed by MetaLinksDB; metabolite binding; score 910
32. LPAR2 (Lysophosphatidic acid receptor 2): listed by MetaLinksDB; metabolite binding; score 910
33. LPAR3 (Lysophosphatidic acid receptor 3): listed by MetaLinksDB; metabolite binding; score 910
34. MCHR1 (Melanin-concentrating hormone receptor 1): listed by MetaLinksDB; metabolite binding; score 910
35. MCHR2 (Melanin-concentrating hormone receptor 2): listed by MetaLinksDB; metabolite binding; score 910
36. NMUR1 (Neuromedin-U receptor 1): listed by MetaLinksDB; metabolite binding; score 910
37. NMUR2 (Neuromedin-U receptor 2): listed by MetaLinksDB; metabolite binding; score 910
38. NPBWR2 (Neuropeptides B/W receptor type 2): listed by MetaLinksDB; metabolite binding; score 910
39. NPY1R (Neuropeptide Y receptor type 1): listed by MetaLinksDB; metabolite binding; score 910
40. NPY2R (Neuropeptide Y receptor type 2): listed by MetaLinksDB; metabolite binding; score 910
41. NPY4R (Neuropeptide Y receptor type 4): listed by MetaLinksDB; metabolite binding; score 910
42. NPY5R (Neuropeptide Y receptor type 5): listed by MetaLinksDB; metabolite binding; score 910
43. OPRD1 (Delta-type opioid receptor): listed by MetaLinksDB; metabolite binding; score 910
44. OPRK1 (Kappa-type opioid receptor): listed by MetaLinksDB; metabolite binding; score 910
45. OPRL1 (Nociceptin receptor): listed by MetaLinksDB; metabolite binding; score 910
46. OPRM1 (Mu-type opioid receptor): listed by MetaLinksDB; metabolite binding; score 922
47. PTGER3 (Prostaglandin E2 receptor EP3 subtype): listed by MetaLinksDB; metabolite binding; score 910
48. RXFP3 (Relaxin-3 receptor 1): listed by MetaLinksDB; metabolite binding; score 910
49. RXFP4 (Relaxin-3 receptor 2): listed by MetaLinksDB; metabolite binding; score 910
50. SSTR1 (Somatostatin receptor type 1): listed by MetaLinksDB; metabolite binding; score 910
51. SSTR2 (Somatostatin receptor type 2): listed by MetaLinksDB; metabolite binding; score 910
52. SSTR4 (Somatostatin receptor type 4): listed by MetaLinksDB; metabolite binding; score 910
53. SSTR5 (Somatostatin receptor type 5): listed by MetaLinksDB; metabolite binding; score 910